yvfKLM-lacA-yvfO
Bacillus subtilis 168, DBTBS 4.1

Genes
Genes Synonyms Direction Genome position Function COG ID
yvfK
- 3506284..3507549

yvfK-BAC  
yvfL
- 3504988..3506244

x0061-BAC  
yvfM
- 3504133..3504984

 
lacA yvfN, yvfN - 3502051..3504114 beta-galactosidase
lacA-STR  
yvfO
- 3500682..3501971

 

Operon evidence: Genome analysis
Reference: Daniel RA, et al. (1997)

Promoters

Binding factor Regulation Location Absolute position Binding seq.(cis-element) Experimental evidence
LacR Negative ND ND ND Daniel RA, et al. (1997): DB

Terminator

Terminator sequence Absolute position Position from stop codon Free energy [kcal/mol] Downstream of
AAAAAATCCATGAGATGTAACAAATCATTGTTATGTCTCATGGATCATTTTATTTTACATCA
     >>>>>>>>>>>>>>>>>>    <<<<<<<<<<<<<<<<<<
3501602..3501641
-959..-920
-27.2
yvfO
